A mathematical model


Rules and equations
- d(PC)/dt = RVS * 1.7 * BFN + PVS
- d(VP)/dt = VPD
- d(PRP)/dt = DPP
- d(VTS2)/dt = ((VTS - 12) * TSSLML - VTS2) * TSSLTC
- d(TSP)/dt = DPI
- VTC = (PC - PPC - PGH + PTC) * CFC + VTCPL
- VPD = VTL - VTC - DFP + TRPL
- CPP = PRP / VP
- CPPD = {0 if CPP - CPR < 0; otherwise CPP - CPR}
- DLP = LPPR - CPPD^LPDE * LPK
- PRCD = {0 if PC - PCR < 0; otherwise PC - PCR}
- VTCPL = (PRCD * CPK)^PCE
- DPC = VTCPL * CPP + (CPP - CPI) * 0.00104
- DPP = DLP + DPL - DPC - PPD + TRPL * 72
- PPC = 0.28 * CPP + 0.0019 * CPP^2
- VTS = VEC - VP - VPF
- VTS1 = VTS - VTS2
- DPI = DPC - DPL
- CPI = TSP / VTS
- PTCPR = 0.28 * CPI + 0.0019 * CPI^2
- DPL = CPI * VTL
- CHY = (HYL / VTS / 5)^CMPTSS
- PGH = CHY * PGHF + PTT
- POSHYL = CHY * 2
- PTC = POSHYL * PTCPR * GCOPF
- PTT = ((VTS1 - VTSF) / VTSF)^2
- PIF = PGH - POSHYL
- PTS = PTT - PIF
- PLD1 = PIF + PLDF - PTT
- PLD = {7 if PLD1 > 7; otherwise PLD1}
- VTL = {0 if PLD < 0; otherwise PLD * 0.02}
- VG = {0 if VTS <= 0; 0 + (11.4 - 0) * (VTS - 0) / (12 - 0) if VTS > 0 and VTS <= 12; 11.4 + (14 - 11.4) * (VTS - 12) / (15 - 12) if VTS > 12 and VTS <= 15; 14 + (16 - 14) * (VTS - 15) / (18 - 15) if VTS > 15 and VTS <= 18; 16 + (17.3 - 16) * (VTS - 18) / (21 - 18) if VTS > 18 and VTS <= 21; 17.3 + (18 - 17.3) * (VTS - 21) / (24 - 21) if VTS > 21 and VTS <= 24; otherwise 18}
- VIF = VTS - VG

Parameters
VEC = 14.8548; PPD = 4.4805e-06; RVS = 2.77751; DFP = -4.078e-07; VPF = 0.0123238; BFN = 2.79521; PVS = 3.71612; PC = 16.9144; VP = 3.00449; PRP = 216.243; VTS2 = 0; TSP = 279.945
CFC = 0.01167; TRPL = 0; CPR = 40; LPDE = 8; PCE = 1; PCR = 15; LPK = 2.728e-14; LPPR = 0.03; CPK = 0.000253; TSSLML = 0.15; TSSLTC = 0.005; HYL = 60
CMPTSS = 2; PGHF = -2; GCOPF = 0.8092; VTSF = 6; PLDF = 4.2

This is Guyton1972_CapillaryDynamics (BioModels MODEL0912160000).

Publication: PMID 4334846

This a model from the article:
Circulation: overall regulation.
Guyton AC, Coleman TG, Granger HJ. Annu Rev Physiol 1972;34:13-46 4334846 ,
Abstract:
This article is an experiment, one undertaken primarily because of the long-term belief of Dr. Victor Hall, Editor of the Annual Review of Physiology fo r many years, that physiology is, or at least should be, an analytical subject, and that a method not utilized to its fullest advantage for organizing review material is the systems analysis. Furthermore, one of the most likely areas in physiology for which a systems analysis could be of value would be in a discussion of circulatory regulation. Therefore, this article was undertaken directly at the request of the editors of the A ogy to attempt the welding togeth er of a systemsn annuaally Rsiesv ioewf coifr cPuhlaytsoiorlyregulation with a review of the current literature in this field. The systems analysis of circulatory regulation developed for this article is based on earlier, much less extensive analyses (Guyton and Coleman 1, 2); it i s illustrated in Figure 1. This analysis is comprised of 354 blocks, each of which represents one or more mathematical equations describing some physiological facet of circulatory function. In general, each of the functional blocks has been the subject of research investigation by one or many investigator s, but the analysis is based on cumulative knowledge of the circulation rather than simply on current literature. Therefore, the analysis presented here is not a review of the current literature but is a framework to show how the different regulations operate together in the overall system. Later in this review we will attempt to show some of the voids still present in our knowledge of circulatory regulation (which is perhaps the most important value of performing systems analyses), and we will discuss the current research that is attempting to fill these voids. A criticism that has often been made against systems analyses, and very justly so, is that they are usually designed to explain specific phenomena. Therefore, they too often are based on such bizarre concepts of function that they not only fail to give correct predictions (other than the specific ones for which they are designed) but, indeed, often give exactly reverse predictions. Therefore, the analysis of Figure 1 was based almost entirely on act ual experimental data, and it has been tested in computer simulations to see whether or not it can predict the animal or human results of many different types of circulatory stresses induced either experimentally or as the result of clinical abnormalities. Figures 2 through 5 present simulations of some of these experiments or clinical conditions. They will be described later in the article.
This model was taken from the CellML repository and automatically converted to SBML.
The original model was: Guyton AC, Coleman TG, Granger HJ. (2008) - version01